HFA (cpd03644) in ModelSEED biochemistry

formula C2H2FO2, charge -1, mass 77.0; SMILES O=C([O-])CF; InChIKey QEWYKACRFQMRMB-UHFFFAOYSA-M

Synonyms: Cymonic acid; FCH2CO2 anion; Fluoroacetate; Fluoroacetic acid; Gifblaar poison; UN 2642; fluoroacetate; fluoroacetic acid, ion(1-)

KEGG C06108; MetaCyc CPD-12709; ChEBI 18172

Formed in:
- H+ + Glycolate + F- <=> H2O + HFA (rxn02050, EC 3.8.1.3)
- H2O + NAD + Fluoroacetaldehyde => NADH + 2 H+ + HFA (rxn04951, EC 1.2.1.69)
- H2O + Fluoroacetyl-CoA => CoA + H+ + HFA (rxn16487, EC 3.1.2.29)
- H2O + NADP + Fluoroacetaldehyde => NADPH + 2 H+ + HFA (rxn36476, EC 1.2.1.5)